Regulated entity: Cellular_extravasation
Type: phenotype
Organism: Homo sapiens
Identifier: SIGNOR-PH225

Curated causal relations that act on it:
1. MMP9 (Matrix metalloproteinase-9) up-regulates Cellular_extravasation (phenotype) (indirect).
  Evidence (PMID 38339310; Homo sapiens, pancreatic cancer cell): Given that MMP-9 is able to degrade the ECM, which is an essential step in tumor cell extravasation and metastasis, and it is highly expressed in PDAC, CXCL12 may be playing a similar role in upregulating MMPs in PDAC